Source: MetaCyc pathway diagram

Processes:
1. glu + ATP + methylamine => H+ + N5-methyl-L-glutamine + phosphate + ADP
   catalysed by: glutamate--methylamine ligase; Msil_2635
2. glu + N5-methyl-L-glutamine + H2O <=> ammonium + N-methyl-L-glutamate + glu
   catalysed by: N-methyl-L-glutamate synthase (needs or is activated by FMN) (inhibited by hydrazine, hydroxylamine); N-methyl-L-glutamate synthase (MgsC, MgsA, MgsB)
3. H2O + A + N-methyl-L-glutamate => glu + A(H2) + formaldehyde
   catalysed by: N-methyl glutamate dehydrogenase (MgdA, MgdB, MgdD, MgdC); methylglutamate dehydrogenase [membrane] (inhibited by iodoacetamide [membrane], p-chloromercuribenzoate [membrane], formaldehyde [membrane], 2-oxoglutarate [membrane])

The pathway described above is: methylamine degradation II

Identifier: PWY-6965
